Organism: Homo sapiens
Source: Surfaceome, subclasses

Members (4):
- VN1R1, VN1R2, VN1R3, VN1R4

Category: GPCR;V1R